EC 1.14.19.58: tryptophan 5-halogenase (BRENDA)
Reaction: L-tryptophan + FADH2 + chloride + O2 + H+ = 5-chloro-L-tryptophan + FAD + 2 H2O
Class: Oxidoreductases > Acting on paired donors, with incorporation or reduction of molecular oxygen > With oxidation of a pair of donors resulting in the reduction of O2 to two molecules of water
Synonyms: halogenase, mibH, pyrH, sttH, trp-5-halogenase

Protein in Streptomyces rugosporus: pyrH (A4D0H5) [Zehner 2005, van Pee 2006, Zhu 2009, Muffler 2010b, Patallo 2017]; studied in [Muffler 2007, Muffler 2010a]
Natural substrates and products in Streptomyces rugosporus: L-tryptophan + FADH2 + Cl- + O2 + H+ -> 5-chloro-L-tryptophan + FAD + 2 H2O (the enzyme is involved in the biosynthesis of the antibiotic pyrroindomycin B that contains an indole ring chlorinated in the 5 position) [Zehner 2005]; L-tryptophan + FADH2 + Br- + O2 + H+ -> 5-bromo-L-tryptophan + FAD + 2 H2O [Muffler 2007]; L-tryptophan + FADH2 + Cl- + O2 + H+ -> 5-chloro-L-tryptophan + FAD + 2 H2O [Muffler 2007]; L-tryptophan + FADH2 + Cl- + O2 + H+ -> 5-chloro-L-tryptophan + FAD + 2 H2O (pyrroindomycin biosynthesis) [van Pee 2006]
Substrates and products in Streptomyces rugosporus: L-tryptophan + FADH2 + Br- + O2 + H+ -> 5-bromo-L-tryptophan + FAD + 2 H2O (brominating activity is about 75% of the chlorinating activity) [Zehner 2005]; L-tryptophan + FADH2 + Cl- + O2 + H+ -> 5-chloro-L-tryptophan + FAD + 2 H2O [Zehner 2005, van Pee 2006, Zhu 2009]; L-tryptophan + FADH2 + Br- + O2 + H+ -> 5-bromo-L-tryptophan + FAD + 2 H2O [Muffler 2010a]; L-tryptophan + FADH2 + chloride + O2 + H+ -> 5-chloro-L-tryptophan + FAD + 2 H2O [Muffler 2010b, Patallo 2017]; indole-3-acetic acid + FADH2 + chloride + O2 + H+ -> 5-chloroindole-3-acetic acid + FAD + 2 H2O [Patallo 2017]
Cofactors in Streptomyces rugosporus: FADH2 [Muffler 2007]
Inhibitors (-) in Streptomyces rugosporus: L-tryptophan (substrate inhibition above 0.06 mM) [Zhu 2009]; no substrate inhibition by tryptophan up to 2 mM [Muffler 2010b]; L-tryptophan (inhibitory above 0.25 mM) [Patallo 2017]
KM in Streptomyces rugosporus: 0.15 mM for L-tryptophan (pH 7.2, 30°C) [Zehner 2005]; 0.071 mM for L-tryptophan (pH 7.2, 30°C) [Muffler 2010a, Muffler 2010b]
kcat in Streptomyces rugosporus: 0.00813 s-1 for L-tryptophan (pH 7.2, 30°C) [Zehner 2005]
kcat/KM in Streptomyces rugosporus: 0.0542 mM-1 s-1 for L-tryptophan (pH 7.2, 30°C) [Zehner 2005]; 0.01 mM-1 s-1 for L-tryptophan (mutant enzyme E46D, in potassium phosphate buffer (10 mM, pH 7.2), at 30°C) [Zhu 2009]; 0.027 mM-1 s-1 for L-tryptophan (mutant enzyme F49A, in potassium phosphate buffer (10 mM, pH 7.2), at 30°C) [Zhu 2009]; 0.039 mM-1 s-1 for L-tryptophan (mutant enzyme E46Q, in potassium phosphate buffer (10 mM, pH 7.2), at 30°C) [Zhu 2009]; 0.05 mM-1 s-1 for L-tryptophan (mutant enzyme Y454F, in potassium phosphate buffer (10 mM, pH 7.2), at 30°C) [Zhu 2009]; 0.54 mM-1 s-1 for L-tryptophan (wild type enzyme, in potassium phosphate buffer (10 mM, pH 7.2), at 30°C) [Zhu 2009]
Function in Streptomyces rugosporus: malfunction (a gene disruption mutant in the tryptophan 5-halogenase gene no longer produces the pyrroindomycin B, but still produces pyrroindomycin A, the nonhalogenated derivative) [Zehner 2005]; physiological function (the enzyme is involved in the biosynthesis of the antibiotic pyrroindomycin B that contains an indole ring chlorinated in the 5 position) [Zehner 2005]; physiological function (expression in Arabidopsis thaliana leads to the formation of 5-chlorotryptophan, 5-chloroindole-3-acetonitrile and 5-chloro-3-indole acetic acid) [Patallo 2017]
Variants in Streptomyces rugosporus: E46D (mutant enzyme folds properly) [Zhu 2009]; E46Q (mutant enzyme folds properly) [Zhu 2009]; F49A/Y454F (mutant enzyme is incorrectly folded) [Zhu 2009]
pH optimum in Streptomyces rugosporus: 7.2 (assay at) [Zehner 2005, Zhu 2009]; 7.2 (enzyme assay) [Muffler 2007]
Temperature optimum in Streptomyces rugosporus: 30 °C (assay at) [Zehner 2005, Zhu 2009]; 30 °C (enzyme assay) [Muffler 2007]
Thermal stability in Streptomyces rugosporus: half-life 1848 min [Muffler 2010a, Muffler 2010b]; 30 °C (half-life 43 min) [Muffler 2010a, Muffler 2010b]; 22 °C (half-life 517 min) [Muffler 2010b]
Crystal structure in Streptomyces rugosporus: sitting-drop vapor-diffusion method at 20°C, crystal structure of a tryptophan 5-halogenase (PyrH) bound to tryptophan and FAD [Zhu 2009]
Cloning in Streptomyces rugosporus: overexpression in Pseudomonas fluorescens BL915 DELTAORF1 [Zehner 2005]; for expression in Pseudomonas fluorescens [Muffler 2007]; His-tagged apoPyrH was expressed in Pseudomonas fluorescens BL915 [Zhu 2009]; expression in Escherichia coli [Muffler 2010a, Muffler 2010b]; expression in Arabidopsis thaliana [Patallo 2017]
Purification in Streptomyces rugosporus: using a nickel-chelating HisTrap HP column [Muffler 2007]; recombinant protein [Muffler 2010b]
Application in Streptomyces rugosporus: pharmacology (5-Br- and 5-Cl-tryptophan could presumably be applied as a pharmacologically attractive precursor of serotonin) [Muffler 2007]; synthesis (use of enzyme in selective halogenation of organic compounds) [Muffler 2010a]; synthesis (regeneration of FADH2 using flavin dehydrogenase plus formiate dehydrogenase from Candida boidiniiat 0.28 U/ml leads to about 60% increase in yield) [Muffler 2010b]
Names used in Streptomyces rugosporus: pyrH [Zehner 2005, van Pee 2006, Zhu 2009, Muffler 2010b]; halogenase [Muffler 2007]; trp-5-halogenase [Muffler 2007]

Protein in Microbispora sp.: mibH (E2IHC5) [Ortega 2017]
Natural substrates and products in Microbispora sp.: L-tryptophan + FADH2 + Cl- + O2 + H+ -> 5-chloro-L-tryptophan + FAD + 2 H2O [Ortega 2017]
Substrates and products in Microbispora sp.: lantibiotic NAI-107-[tryptophan] + FADH2 + Cl- + O2 + H+ -> lantibiotic NAI-107-[5-chlorotryptophan] + FAD + 2 H2O (NAI-107 acts as a peptidoglycan biosynthesis inhibitor by sequestering the cell wall precursor lipid II) [Ortega 2017]; structure-based analysis of the enzyme's substrate specificity, structure-function relationship, overview [Ortega 2017]
Cofactors in Microbispora sp.: FAD [Ortega 2017]
Function in Microbispora sp.: evolution (structure comparisons reveal subtle amino acid differences within the MibH substrate binding site generates a solvent exposed crevice presumably involved in determining the substrate specificity of this unusual peptide halogenase) [Ortega 2017]; physiological function (MibH is an FADH2-dependent Trp halogenase, that is only active when Trp is embedded within its cognate peptide substrate deschloro NAI-107) [Ortega 2017]
pH optimum in Microbispora sp.: 7.4 (assay at) [Ortega 2017]
Temperature optimum in Microbispora sp.: 30 °C (assay at) [Ortega 2017]
Crystal structure in Microbispora sp.: purified recombinant His6-tagged enzyme with bound FAD, hanging drop vapour diffusion method, mixing of 22 mg/ml protein in 20 mM HEPES, pH 8.0, and 150 mM KCl, with reservoir solution containing 12.5% MPD, 12.5% PEG 3350, 0.1 M MES/imidazole, pH 6.5, and 0.09 M NPS (1:1:1 NaNO3, Na2HPO4, (NH4)2SO4), X-ray diffraction structure determination and analysis at 1.85 A resolution [Ortega 2017]
Cloning in Microbispora sp.: gene mibH, DNA and amino acid sequence determination and analysis, phylogenetic analysis, recombinant expression of His6-tagged enzyme in Escherichia coli, coexpression of mibH with the chaperones groES/EL and gene mibS [Ortega 2017]
Purification in Microbispora sp.: recombinant His6-tagged enzyme from Escherichia coli by nickel affinity chromatography and gel filtration [Ortega 2017]
Names used in Microbispora sp.: mibH [Ortega 2017]

Protein in Streptomyces rugosporus LL-42D005: pyrH (A4D0H5) [Zehner 2005, Zhu 2009, Muffler 2010b]
Natural substrates and products in Streptomyces rugosporus LL-42D005: L-tryptophan + FADH2 + Cl- + O2 + H+ -> 5-chloro-L-tryptophan + FAD + 2 H2O (the enzyme is involved in the biosynthesis of the antibiotic pyrroindomycin B that contains an indole ring chlorinated in the 5 position) [Zehner 2005]
Substrates and products in Streptomyces rugosporus LL-42D005: L-tryptophan + FADH2 + Br- + O2 + H+ -> 5-bromo-L-tryptophan + FAD + 2 H2O (brominating activity is about 75% of the chlorinating activity) [Zehner 2005]; L-tryptophan + FADH2 + Cl- + O2 + H+ -> 5-chloro-L-tryptophan + FAD + 2 H2O [Zehner 2005, Zhu 2009]; L-tryptophan + FADH2 + chloride + O2 + H+ -> 5-chloro-L-tryptophan + FAD + 2 H2O [Muffler 2010b]

Protein in Microbispora sp. ATCC PTA-5024: mibH (E2IHC5) [Ortega 2017]
Natural substrates and products in Microbispora sp. ATCC PTA-5024: L-tryptophan + FADH2 + Cl- + O2 + H+ -> 5-chloro-L-tryptophan + FAD + 2 H2O [Ortega 2017]
Substrates and products in Microbispora sp. ATCC PTA-5024: lantibiotic NAI-107-[tryptophan] + FADH2 + Cl- + O2 + H+ -> lantibiotic NAI-107-[5-chlorotryptophan] + FAD + 2 H2O (NAI-107 acts as a peptidoglycan biosynthesis inhibitor by sequestering the cell wall precursor lipid II) [Ortega 2017]; structure-based analysis of the enzyme's substrate specificity, structure-function relationship, overview [Ortega 2017]

References:
[Zehner 2005] Zehner, S.; Kotzsch, A.; Bister, B.; Suessmuth, R.D.; Mendez, C.; Salas, J.A.; van Pee, K.H. A regioselective tryptophan 5-halogenase is involved in pyrroindomycin biosynthesis in Streptomyces rugosporus LL-42D005 (2005), Chem. Biol., 12, 445-452.
[Muffler 2007] Muffler, K.; Retzlaff, M.; van Pee, K.H.; Ulber, R. Optimisation of halogenase enzyme activity by application of a genetic algorithm (2007), J. Biotechnol., 127, 425-433.
[van Pee 2006] van Pee, K.H.; Patallo, E.P. Flavin-dependent halogenases involved in secondary metabolism in bacteria (2006), Appl. Microbiol. Biotechnol., 70, 631-641.
[Zhu 2009] Zhu, X.; De Laurentis, W.; Leang, K.; Herrmann, J.; Ihlefeld, K.; van Pee, K.H.; Naismith, J.H. Structural insights into regioselectivity in the enzymatic chlorination of tryptophan (2009), J. Mol. Biol., 391, 74-85.
[Muffler 2010a] Muffler, K.; Kuetchou Ngnigha, A.; Ulber, R. Bestimmung kinetischer Parameter der FADH2-abhängigen Tryptophan-5-halogenase aus Streptomyces rugosporus (2010), Chem. -Ing. -Tech., 82, 121-127.
[Ortega 2017] Ortega, M.A.; Cogan, D.P.; Mukherjee, S.; Garg, N.; Li, B.; Thibodeaux, G.N.; Maffioli, S.I.; Donadio, S.; Sosio, M.; Escano, J.; Smith, L.; Nair, S.K.; van der Donk, W.A. Two flavoenzymes catalyze the post-translational generation of 5-chlorotryptophan and 2-aminovinyl-cysteine during NAI-107 biosynthesis (2017), ACS Chem. Biol., 12, 548-557 .
[Muffler 2010b] Muffler, K.; Kuetchou Ngnigha, A.; Ulber, R. Bestimmung kinetischer Parameter der FADH2-abhängigen Tryptophan-5-Halogenase aus Streptomyces rugosporus (2010), Chem.-Ing.-Tech., 82, 121-127 .
[Patallo 2017] Patallo, E.; Walter, A.; Milbredt, D.; Thomas, M.; Neumann, M.; Caputi, L.; OConnor, S.; Ludwig-Mueller, J.; van Pee, K. Strategies to produce chlorinated indole-3-acetic acid and indole-3-acetic acid intermediates (2017), ChemistrySelect, 2, 11148-11153 .